A compound

[Properties]
Formula: C3H3ClO2
Exact mass: 105.9822
Mol weight: 106.51

[Reactions]
trans-3-Chloroallyl aldehyde + H2O <=> this compound + 2 H+ (R05237, EC 1.2.1.3)
this compound + H2O <=> Hydrochloric acid + 3-Oxopropanoate (R05371, EC 3.8.1.-)

[Pathways]
Chloroalkane and chloroalkene degradation (map00625)
Metabolic pathways (map01100)
Microbial metabolism in diverse environments (map01120)

[Classification]
Lipids > FA  Fatty acyls > FA01 Fatty Acids and Conjugates > FA0109 Halogenated fatty acids

The compound described above: trans-3-Chloroacrylic acid
KEGG compound C06614

[Cross-references]
CAS: 2345-61-1
PubChem: 8840
ChEBI: 19982 28404
LIPIDMAPS: LMFA01090071
NIKKAJI: J1.807D
